Organism: Kineococcus radiotolerans (strain ATCC BAA-149 / DSM 14245 / SRS30216)

Sub-pathway: L-isoleucine from 2-oxobutanoate
Step 2 of 4: Ketol-acid reductoisomerase (NADP(+)), gene ilvC (Krad_1337), UniProt A6W7N6, EC 1.1.1.86
  (2R)-2,3-dihydroxy-3-methylbutanoate + NADP(+) = (2S)-2-acetolactate + NADPH + H(+) [RHEA:22068]
  (2R,3R)-2,3-dihydroxy-3-methylpentanoate + NADP(+) = (S)-2-ethyl-2-hydroxy-3-oxobutanoate + NADPH + H(+) [RHEA:13493]
  Cofactors: Mg(2+)
  Function: Involved in the biosynthesis of branched-chain amino acids (BCAA). Catalyzes an alkyl-migration followed by a ketol-acid reduction of (S)-2-acetolactate (S2AL) to yield (R)-2,3-dihydroxy-isovalerate. In the isomerase reaction, S2AL is rearranged via a Mg-dependent methyl migration to produce 3-hydroxy-3-methyl-2-ketobutyrate (HMKB). In the reductase reaction, this 2-ketoacid undergoes a metal-dependent reduction by NADPH to yield (R)-2,3-dihydroxy-isovalerate.
  Evidence for the pathway: by sequence model

Pathway: L-isoleucine biosynthesis (amino-acid biosynthesis) in Kineococcus radiotolerans (strain ATCC BAA-149 / DSM 14245 / SRS30216).
